Acetylcholine
Schistosoma bovis, Comparative Toxicogenomics Database, MeSH D000109

Interactions in context:
- ACHE protein results in increased hydrolysis of Acetylcholine (PMID 15811534)
